zinc sulfate heptahydrate (cpd26495) in ModelSEED biochemistry

Synonyms: ZnSO4-7H2O

MetaCyc CPD0-2420

Formed in:
- zinc sulfate heptahydrate [inside] <=> zinc sulfate heptahydrate [outside] (rxn39227)